Organism: Mus musculus
Assembly: homodimer

Components:
1. Flna (Filamin-A, UniProt Q8BTM8), 2 copies

Evidence: biological system reconstruction evidence based on orthology evidence used in manual assertion (ECO:0005544)

Complex: Filamin A homodimer
Complex Portal accession: CPX-123
Also called: Actin-binding protein 280 homodimer

Homodimeric actin cross-linking proteins that organize the actin cytoskeleton and maintain extracellular matrix connections by anchoring actin filaments to transmembrane receptors. By cross-linking and anchoring actin filaments, filamins stabilize the plasma membrane, provide cellular cortical rigidity, and contribute to the mechanical stability of the plasma membrane and the cell cortex. FLNa-actin networks behave as weak elastic solids under low shear stress due to the flexible nature of actin-FLNa crosslinks, yet can support large shear stresses and have pronounced nonlinear strain-stiffening behaviors. High avidity binding to F-actin due to dimerization and multiple binding to F-actin through FLNa ABD and rod 1 confers strain-stiffening on actin networks. FLNa dimers also interact with transmembrane proteins, cytoskeletal proteins, and intracellular signaling proteins and are therefore involved in stabilization and regulation of plasma membrane and intracellular signaling.

Properties: Consists of two 280 kDa subunits that self-associate via the ultimate C-terminal domain (domain 24 )to form a 160nm long V-shape semi-flexible strand

Gene Ontology: actin filament binding (GO:0051015); actin cytoskeleton organization (GO:0030036)